Organism: Prochlorococcus marinus subsp. pastoris (strain CCMP1986 / NIES-2087 / MED4)

Sub-pathway: L-valine from pyruvate
Step 2 of 4: Ketol-acid reductoisomerase (NADP(+)), gene ilvC (PMM1315), UniProt Q7V0F0, EC 1.1.1.86
  (2R)-2,3-dihydroxy-3-methylbutanoate + NADP(+) = (2S)-2-acetolactate + NADPH + H(+) [RHEA:22068]
  (2R,3R)-2,3-dihydroxy-3-methylpentanoate + NADP(+) = (S)-2-ethyl-2-hydroxy-3-oxobutanoate + NADPH + H(+) [RHEA:13493]
  Cofactors: Mg(2+)
  Function: Involved in the biosynthesis of branched-chain amino acids (BCAA). Catalyzes an alkyl-migration followed by a ketol-acid reduction of (S)-2-acetolactate (S2AL) to yield (R)-2,3-dihydroxy-isovalerate. In the isomerase reaction, S2AL is rearranged via a Mg-dependent methyl migration to produce 3-hydroxy-3-methyl-2-ketobutyrate (HMKB). In the reductase reaction, this 2-ketoacid undergoes a metal-dependent reduction by NADPH to yield (R)-2,3-dihydroxy-isovalerate.
  Evidence for the pathway: by sequence model
Step 3 of 4: Dihydroxy-acid dehydratase, gene ilvD (PMM0774), UniProt Q7V1T1, EC 4.2.1.9
  (2R)-2,3-dihydroxy-3-methylbutanoate => 3-methyl-2-oxobutanoate + H2O [RHEA:24809]
  (2R,3R)-2,3-dihydroxy-3-methylpentanoate => (S)-3-methyl-2-oxopentanoate + H2O [RHEA:27694]
  Cofactors: [2Fe-2S] cluster, Mg(2+)
  Function: Functions in the biosynthesis of branched-chain amino acids. Catalyzes the dehydration of (2R,3R)-2,3-dihydroxy-3-methylpentanoate (2,3-dihydroxy-3-methylvalerate) into 2-oxo-3-methylpentanoate (2-oxo-3-methylvalerate) and of (2R)-2,3-dihydroxy-3-methylbutanoate (2,3-dihydroxyisovalerate) into 2-oxo-3-methylbutanoate (2-oxoisovalerate), the penultimate precursor to L-isoleucine and L-valine, respectively.
  Evidence for the pathway: by sequence model

Pathway: L-valine biosynthesis (amino-acid biosynthesis) in Prochlorococcus marinus subsp. pastoris (strain CCMP1986 / NIES-2087 / MED4).
